Heterotrimeric GTP-binding protein coupled receptor signaling pathway (through_G_alpha_s,_cholera_toxin,_adenylate_cyclase_and_cAMP) ( GPCR signaling (cholera toxin) ) (part 3 of 13)
Source: INOH, through Pathway Commons. Organism: Homo sapiens.
Pathway Commons derived these pairs by rule from the database's reactions. Any PMIDs belong to those reactions, and may not test the pair. Where INOH names a whole class, such as kinases, every member is listed, tested or not.

Relations between its molecules:
- Found in complexes with one another: AGTR2, LHB [PMID 14734786].
- Found in complexes with one another: AGTR2, LIF [PMID 14734786].
- Found in complexes with one another: AGTR2, LTA [PMID 14734786].
- Found in complexes with one another: AGTR2, MLN [PMID 14734786].
- Found in complexes with one another: AGTR2, MSTN [PMID 14734786].
- Found in complexes with one another: AGTR2, NDP [PMID 14734786].
- Found in complexes with one another: AGTR2, NGF [PMID 14734786].
- Found in complexes with one another: AGTR2, NODAL [PMID 14734786].
- Found in complexes with one another: AGTR2, NPPA [PMID 14734786].
- Found in complexes with one another: AGTR2, NPY [PMID 14734786].
- Found in complexes with one another: AGTR2, NRG1 [PMID 14734786].
- Found in complexes with one another: AGTR2, NRG2 [PMID 14734786].
- Found in complexes with one another: AGTR2, NRG3 [PMID 14734786].
- Found in complexes with one another: AGTR2, NRG4 [PMID 14734786].
- Found in complexes with one another: AGTR2, NTF3 [PMID 14734786].
- Found in complexes with one another: AGTR2, NTF4 [PMID 14734786].
- Found in complexes with one another: AGTR2, OXT [PMID 14734786].
- Found in complexes with one another: AGTR2, PDGFA [PMID 14734786].
- Found in complexes with one another: AGTR2, PDGFB [PMID 14734786].
- Found in complexes with one another: AGTR2, POMC [PMID 14734786].
- Found in complexes with one another: AGTR2, PPY [PMID 14734786].
- Found in complexes with one another: AGTR2, PRL [PMID 14734786].
- Found in complexes with one another: AGTR2, PRLH [PMID 14734786].
- Found in complexes with one another: AGTR2, PYY [PMID 14734786].
- Found in complexes with one another: AGTR2, SCT [PMID 14734786].
- Found in complexes with one another: AGTR2, SHH [PMID 14734786].
- Found in complexes with one another: AGTR2, SST [PMID 14734786].
- Found in complexes with one another: AGTR2, TAC1 [PMID 14734786].
- Found in complexes with one another: AGTR2, TAC3 [PMID 14734786].
- Found in complexes with one another: AGTR2, TGFA [PMID 14734786].
- Found in complexes with one another: AGTR2, TGFB1 [PMID 14734786].
- Found in complexes with one another: AGTR2, TGFB2 [PMID 14734786].
- Found in complexes with one another: AGTR2, TGFB3 [PMID 14734786].
- Found in complexes with one another: AGTR2, THPO [PMID 14734786].
- Found in complexes with one another: AGTR2, TNF [PMID 14734786].
- Found in complexes with one another: AGTR2, TNFSF10 [PMID 14734786].
- Found in complexes with one another: AGTR2, TRH [PMID 14734786].
- Found in complexes with one another: AGTR2, TSHB [PMID 14734786].
- Found in complexes with one another: AGTR2, TXLNA [PMID 14734786].
- Found in complexes with one another: AGTR2, VEGFA [PMID 14734786].
- Found in complexes with one another: AGTR2, VEGFB [PMID 14734786].
- Found in complexes with one another: AGTR2, VEGFC [PMID 14734786].
- Found in complexes with one another: AGTR2, VEGFD [PMID 14734786].
- Found in complexes with one another: AGTR2, VIP [PMID 14734786].
- Found in complexes with one another: AGTR2, WNT1 [PMID 14734786].
- Found in complexes with one another: AGTR2, WNT10A [PMID 14734786].
- Found in complexes with one another: AGTR2, WNT10B [PMID 14734786].
- Found in complexes with one another: AGTR2, WNT11 [PMID 14734786].
- Found in complexes with one another: AGTR2, WNT16 [PMID 14734786].
- Found in complexes with one another: AGTR2, WNT2 [PMID 14734786].
- Found in complexes with one another: AGTR2, WNT2B [PMID 14734786].
- Found in complexes with one another: AGTR2, WNT3 [PMID 14734786].
- Found in complexes with one another: AGTR2, WNT3A [PMID 14734786].
- Found in complexes with one another: AGTR2, WNT4 [PMID 14734786].
- Found in complexes with one another: AGTR2, WNT5A [PMID 14734786].
- Found in complexes with one another: AGTR2, WNT5B [PMID 14734786].
- Found in complexes with one another: AGTR2, WNT6 [PMID 14734786].
- Found in complexes with one another: AGTR2, WNT7A [PMID 14734786].
- Found in complexes with one another: AGTR2, WNT7B [PMID 14734786].
- Found in complexes with one another: AGTR2, WNT8A [PMID 14734786].
- Found in complexes with one another: AGTR2, WNT8B [PMID 14734786].
- Found in complexes with one another: AGTR2, WNT9A [PMID 14734786].
- Found in complexes with one another: AGTR2, WNT9B [PMID 14734786].
- Found in complexes with one another: CXCR1, GNAS, GNB3, GNGT2 [PMID 14734786].
- Found in complexes with one another: CXCR1, GNB5 [PMID 14734786].
- Found in complexes with one another: AGT, CXCR1 [PMID 14734786].
- Found in complexes with one another: AREG, CXCR1 [PMID 14734786].
- Found in complexes with one another: AVP, CXCR1 [PMID 14734786].
- Found in complexes with one another: BDNF, CXCR1 [PMID 14734786].
- Found in complexes with one another: BMP10, CXCR1 [PMID 14734786].
- Found in complexes with one another: BMP15, CXCR1 [PMID 14734786].
- Found in complexes with one another: BMP2, CXCR1 [PMID 14734786].
- Found in complexes with one another: BMP3, CXCR1 [PMID 14734786].
- Found in complexes with one another: BMP4, CXCR1 [PMID 14734786].
- Found in complexes with one another: BMP5, CXCR1 [PMID 14734786].
- Found in complexes with one another: BMP6, CXCR1 [PMID 14734786].
- Found in complexes with one another: BMP7, CXCR1 [PMID 14734786].
- Found in complexes with one another: BMP8B, CXCR1 [PMID 14734786].
- Found in complexes with one another: BTC, CXCR1 [PMID 14734786].
- Found in complexes with one another: CALCA, CXCR1 [PMID 14734786].
- Found in complexes with one another: CALCB, CXCR1 [PMID 14734786].
- Found in complexes with one another: CCK, CXCR1 [PMID 14734786].
- Found in complexes with one another: CD40LG, CXCR1 [PMID 14734786, 15561601].
- Found in complexes with one another: CD80, CXCR1 [PMID 14734786].
- Found in complexes with one another: CD86, CXCR1 [PMID 14734786].
- Found in complexes with one another: CGA, CXCR1 [PMID 14734786].
- Found in complexes with one another: CRH, CXCR1 [PMID 14734786].
- Found in complexes with one another: CSF2, CXCR1 [PMID 14734786, 15561601].
- Found in complexes with one another: CSF3, CXCR1 [PMID 14734786, 15561601].
- Found in complexes with one another: CXCL8, CXCR1 [PMID 14734786, 15561601].
- Found in complexes with one another: CXCR1, DBI [PMID 14734786].
- Found in complexes with one another: CXCR1, DHH [PMID 14734786].
- Found in complexes with one another: CXCR1, DLL1 [PMID 14734786].
- Found in complexes with one another: CXCR1, DLL3 [PMID 14734786].
- Found in complexes with one another: CXCR1, DLL4 [PMID 14734786].
- Found in complexes with one another: CXCR1, EDN1 [PMID 14734786].
- Found in complexes with one another: CXCR1, EDN2 [PMID 14734786].
- Found in complexes with one another: CXCR1, EDN3 [PMID 14734786].
- Found in complexes with one another: CXCR1, EGF [PMID 14734786].
- Found in complexes with one another: CXCR1, EPO [PMID 14734786, 15561601].
- Found in complexes with one another: CXCR1, EREG [PMID 14734786].
- Found in complexes with one another: CXCR1, FASLG [PMID 14734786, 15561601].
- Found in complexes with one another: CXCR1, FGF1 [PMID 14734786].
- Found in complexes with one another: CXCR1, FGF10 [PMID 14734786].
- Found in complexes with one another: CXCR1, FGF11 [PMID 14734786].
- Found in complexes with one another: CXCR1, FGF13 [PMID 14734786].
- Found in complexes with one another: CXCR1, FGF14 [PMID 14734786].
- Found in complexes with one another: CXCR1, FGF16 [PMID 14734786].
- Found in complexes with one another: CXCR1, FGF17 [PMID 14734786].
- Found in complexes with one another: CXCR1, FGF18 [PMID 14734786].
- Found in complexes with one another: CXCR1, FGF19 [PMID 14734786].
- Found in complexes with one another: CXCR1, FGF2 [PMID 14734786].
- Found in complexes with one another: CXCR1, FGF20 [PMID 14734786].
- Found in complexes with one another: CXCR1, FGF21 [PMID 14734786].
- Found in complexes with one another: CXCR1, FGF22 [PMID 14734786].
- Found in complexes with one another: CXCR1, FGF23 [PMID 14734786].
- Found in complexes with one another: CXCR1, FGF3 [PMID 14734786].
- Found in complexes with one another: CXCR1, FGF4 [PMID 14734786].
- Found in complexes with one another: CXCR1, FGF5 [PMID 14734786].
- Found in complexes with one another: CXCR1, FGF6 [PMID 14734786].
- Found in complexes with one another: CXCR1, FGF7 [PMID 14734786].
- Found in complexes with one another: CXCR1, FGF8 [PMID 14734786].
- Found in complexes with one another: CXCR1, FGF9 [PMID 14734786].
- Found in complexes with one another: CXCR1, FSHB [PMID 14734786].
- Found in complexes with one another: CXCR1, GAL [PMID 14734786].
- Found in complexes with one another: CXCR1, GAST [PMID 14734786].
- Found in complexes with one another: CXCR1, GCG [PMID 14734786].
- Found in complexes with one another: CXCR1, GDF10 [PMID 14734786].
- Found in complexes with one another: CXCR1, GDF11 [PMID 14734786].
- Found in complexes with one another: CXCR1, GDF2 [PMID 14734786].
- Found in complexes with one another: CXCR1, GDF3 [PMID 14734786].
- Found in complexes with one another: CXCR1, GDF5 [PMID 14734786].
- Found in complexes with one another: CXCR1, GDF6 [PMID 14734786].
- Found in complexes with one another: CXCR1, GDF7 [PMID 14734786].
- Found in complexes with one another: CXCR1, GDF9 [PMID 14734786].
- Found in complexes with one another: CXCR1, GDNF [PMID 14734786].
- Found in complexes with one another: CXCR1, GH1 [PMID 14734786].
- Found in complexes with one another: CXCR1, GHRH [PMID 14734786].
- Found in complexes with one another: CXCR1, GIP [PMID 14734786].
- Found in complexes with one another: CXCR1, GNRH1 [PMID 14734786].
- Found in complexes with one another: CXCR1, GRP [PMID 14734786].
- Found in complexes with one another: CXCR1, HBEGF [PMID 14734786].
- Found in complexes with one another: CXCR1, HGF [PMID 14734786].
- Found in complexes with one another: CXCR1, IFNA1 [PMID 14734786, 15561601].
- Found in complexes with one another: CXCR1, IFNA10 [PMID 14734786, 15561601].
- Found in complexes with one another: CXCR1, IFNA13 [PMID 14734786, 15561601].
- Found in complexes with one another: CXCR1, IFNA14 [PMID 14734786, 15561601].
- Found in complexes with one another: CXCR1, IFNA16 [PMID 14734786, 15561601].
- Found in complexes with one another: CXCR1, IFNA17 [PMID 14734786, 15561601].
- Found in complexes with one another: CXCR1, IFNA2 [PMID 14734786, 15561601].
- Found in complexes with one another: CXCR1, IFNA21 [PMID 14734786, 15561601].
- Found in complexes with one another: CXCR1, IFNA4 [PMID 14734786, 15561601].
- Found in complexes with one another: CXCR1, IFNA5 [PMID 14734786, 15561601].
- Found in complexes with one another: CXCR1, IFNA6 [PMID 14734786, 15561601].
- Found in complexes with one another: CXCR1, IFNA7 [PMID 14734786, 15561601].
- Found in complexes with one another: CXCR1, IFNA8 [PMID 14734786, 15561601].
- Found in complexes with one another: CXCR1, IFNB1 [PMID 14734786, 15561601].
- Found in complexes with one another: CXCR1, IFNG [PMID 14734786, 15561601].
- Found in complexes with one another: CXCR1, IFNW1 [PMID 14734786, 15561601].
- Found in complexes with one another: CXCR1, IGF1 [PMID 14734786].
- Found in complexes with one another: CXCR1, IGF2 [PMID 14734786].
- Found in complexes with one another: CXCR1, IHH [PMID 14734786].
- Found in complexes with one another: CXCR1, IL10 [PMID 14734786, 15561601].
- Found in complexes with one another: CXCR1, IL11 [PMID 14734786, 15561601].
- Found in complexes with one another: CXCR1, IL12A [PMID 14734786, 15561601].
- Found in complexes with one another: CXCR1, IL12B [PMID 14734786, 15561601].
- Found in complexes with one another: CXCR1, IL13 [PMID 14734786, 15561601].
- Found in complexes with one another: CXCR1, IL15 [PMID 14734786, 15561601].
- Found in complexes with one another: CXCR1, IL16 [PMID 14734786, 15561601].
- Found in complexes with one another: CXCR1, IL17A [PMID 14734786, 15561601].
- Found in complexes with one another: CXCR1, IL18 [PMID 14734786, 15561601].
- Found in complexes with one another: CXCR1, IL1A [PMID 14734786, 15561601].
- Found in complexes with one another: CXCR1, IL1B [PMID 14734786, 15561601].
- Found in complexes with one another: CXCR1, IL3 [PMID 14734786, 15561601].
- Found in complexes with one another: CXCR1, IL4 [PMID 14734786, 15561601].
- Found in complexes with one another: CXCR1, IL5 [PMID 14734786, 15561601].
- Found in complexes with one another: CXCR1, IL6 [PMID 14734786, 15561601].
- Found in complexes with one another: CXCR1, IL7 [PMID 14734786, 15561601].
- Found in complexes with one another: CXCR1, IL9 [PMID 14734786, 15561601].
- Found in complexes with one another: CXCR1, INHA [PMID 14734786].
- Found in complexes with one another: CXCR1, INHBA [PMID 14734786].
- Found in complexes with one another: CXCR1, INHBB [PMID 14734786].
- Found in complexes with one another: CXCR1, INHBC [PMID 14734786].
- Found in complexes with one another: CXCR1, INHBE [PMID 14734786].
- Found in complexes with one another: CXCR1, INS [PMID 14734786].
- Found in complexes with one another: CXCR1, JAG1 [PMID 14734786].
- Found in complexes with one another: CXCR1, JAG2 [PMID 14734786].
- Found in complexes with one another: CXCR1, KITLG [PMID 14734786, 15561601].
- Found in complexes with one another: CXCR1, KNG1 [PMID 14734786].
- Found in complexes with one another: CXCR1, LEP [PMID 14734786].
- Found in complexes with one another: CXCR1, LHB [PMID 14734786].
- Found in complexes with one another: CXCR1, LIF [PMID 14734786, 15561601].
- Found in complexes with one another: CXCR1, LTA [PMID 14734786, 15561601].
- Found in complexes with one another: CXCR1, MLN [PMID 14734786].
- Found in complexes with one another: CXCR1, MSTN [PMID 14734786].
- Found in complexes with one another: CXCR1, NDP [PMID 14734786].
- Found in complexes with one another: CXCR1, NGF [PMID 14734786].
- Found in complexes with one another: CXCR1, NODAL [PMID 14734786].
- Found in complexes with one another: CXCR1, NPPA [PMID 14734786].
- Found in complexes with one another: CXCR1, NPY [PMID 14734786].
- Found in complexes with one another: CXCR1, NRG1 [PMID 14734786].
- Found in complexes with one another: CXCR1, NRG2 [PMID 14734786].
- Found in complexes with one another: CXCR1, NRG3 [PMID 14734786].
- Found in complexes with one another: CXCR1, NRG4 [PMID 14734786].
- Found in complexes with one another: CXCR1, NTF3 [PMID 14734786].
- Found in complexes with one another: CXCR1, NTF4 [PMID 14734786].
- Found in complexes with one another: CXCR1, OXT [PMID 14734786].
- Found in complexes with one another: CXCR1, PDGFA [PMID 14734786].
- Found in complexes with one another: CXCR1, PDGFB [PMID 14734786].
- Found in complexes with one another: CXCR1, POMC [PMID 14734786].
- Found in complexes with one another: CXCR1, PPY [PMID 14734786].
- Found in complexes with one another: CXCR1, PRL [PMID 14734786].
- Found in complexes with one another: CXCR1, PRLH [PMID 14734786].
- Found in complexes with one another: CXCR1, PYY [PMID 14734786].
- Found in complexes with one another: CXCR1, SCT [PMID 14734786].
- Found in complexes with one another: CXCR1, SHH [PMID 14734786].
- Found in complexes with one another: CXCR1, SST [PMID 14734786].
- Found in complexes with one another: CXCR1, TAC1 [PMID 14734786].
- Found in complexes with one another: CXCR1, TAC3 [PMID 14734786].
- Found in complexes with one another: CXCR1, TGFA [PMID 14734786].
- Found in complexes with one another: CXCR1, TGFB1 [PMID 14734786].
- Found in complexes with one another: CXCR1, TGFB2 [PMID 14734786].
- Found in complexes with one another: CXCR1, TGFB3 [PMID 14734786].
- Found in complexes with one another: CXCR1, THPO [PMID 14734786, 15561601].
- Found in complexes with one another: CXCR1, TNF [PMID 14734786, 15561601].
- Found in complexes with one another: CXCR1, TNFSF10 [PMID 14734786, 15561601].
- Found in complexes with one another: CXCR1, TRH [PMID 14734786].
- Found in complexes with one another: CXCR1, TSHB [PMID 14734786].
- Found in complexes with one another: CXCR1, TXLNA [PMID 14734786, 15561601].
- Found in complexes with one another: CXCR1, VEGFA [PMID 14734786].
- Found in complexes with one another: CXCR1, VEGFB [PMID 14734786].
- Found in complexes with one another: CXCR1, VEGFC [PMID 14734786].
- Found in complexes with one another: CXCR1, VEGFD [PMID 14734786].
- Found in complexes with one another: CXCR1, VIP [PMID 14734786].
- Found in complexes with one another: CXCR1, WNT1 [PMID 14734786].
- Found in complexes with one another: CXCR1, WNT10A [PMID 14734786].
- Found in complexes with one another: CXCR1, WNT10B [PMID 14734786].
- Found in complexes with one another: CXCR1, WNT11 [PMID 14734786].
- Found in complexes with one another: CXCR1, WNT16 [PMID 14734786].
- Found in complexes with one another: CXCR1, WNT2 [PMID 14734786].
- Found in complexes with one another: CXCR1, WNT2B [PMID 14734786].
- Found in complexes with one another: CXCR1, WNT3 [PMID 14734786].
- Found in complexes with one another: CXCR1, WNT3A [PMID 14734786].
- Found in complexes with one another: CXCR1, WNT4 [PMID 14734786].
- Found in complexes with one another: CXCR1, WNT5A [PMID 14734786].
- Found in complexes with one another: CXCR1, WNT5B [PMID 14734786].
- Found in complexes with one another: CXCR1, WNT6 [PMID 14734786].
- Found in complexes with one another: CXCR1, WNT7A [PMID 14734786].
- Found in complexes with one another: CXCR1, WNT7B [PMID 14734786].
- Found in complexes with one another: CXCR1, WNT8A [PMID 14734786].
- Found in complexes with one another: CXCR1, WNT8B [PMID 14734786].
- Found in complexes with one another: CXCR1, WNT9A [PMID 14734786].
- Found in complexes with one another: CXCR1, WNT9B [PMID 14734786].
- Found in complexes with one another: CXCR2, GNAS, GNB3, GNGT2 [PMID 14734786].
- Found in complexes with one another: CXCR2, GNB5 [PMID 14734786].
- Found in complexes with one another: AGT, CXCR2 [PMID 14734786].
- Found in complexes with one another: AREG, CXCR2 [PMID 14734786].
- Found in complexes with one another: AVP, CXCR2 [PMID 14734786].
- Found in complexes with one another: BDNF, CXCR2 [PMID 14734786].
- Found in complexes with one another: BMP10, CXCR2 [PMID 14734786].
- Found in complexes with one another: BMP15, CXCR2 [PMID 14734786].
- Found in complexes with one another: BMP2, CXCR2 [PMID 14734786].
- Found in complexes with one another: BMP3, CXCR2 [PMID 14734786].
- Found in complexes with one another: BMP4, CXCR2 [PMID 14734786].
- Found in complexes with one another: BMP5, CXCR2 [PMID 14734786].
- Found in complexes with one another: BMP6, CXCR2 [PMID 14734786].
- Found in complexes with one another: BMP7, CXCR2 [PMID 14734786].
- Found in complexes with one another: BMP8B, CXCR2 [PMID 14734786].
- Found in complexes with one another: BTC, CXCR2 [PMID 14734786].
- Found in complexes with one another: CALCA, CXCR2 [PMID 14734786].
- Found in complexes with one another: CALCB, CXCR2 [PMID 14734786].
- Found in complexes with one another: CCK, CXCR2 [PMID 14734786].
- Found in complexes with one another: CD40LG, CXCR2 [PMID 14734786, 15561601].
- Found in complexes with one another: CD80, CXCR2 [PMID 14734786].
- Found in complexes with one another: CD86, CXCR2 [PMID 14734786].
- Found in complexes with one another: CGA, CXCR2 [PMID 14734786].
- Found in complexes with one another: CRH, CXCR2 [PMID 14734786].
- Found in complexes with one another: CSF2, CXCR2 [PMID 14734786, 15561601].
- Found in complexes with one another: CSF3, CXCR2 [PMID 14734786, 15561601].
- Found in complexes with one another: CXCL8, CXCR2 [PMID 14734786, 15561601].
- Found in complexes with one another: CXCR2, DBI [PMID 14734786].
- Found in complexes with one another: CXCR2, DHH [PMID 14734786].
- Found in complexes with one another: CXCR2, DLL1 [PMID 14734786].
- Found in complexes with one another: CXCR2, DLL3 [PMID 14734786].
- Found in complexes with one another: CXCR2, DLL4 [PMID 14734786].
- Found in complexes with one another: CXCR2, EDN1 [PMID 14734786].
- Found in complexes with one another: CXCR2, EDN2 [PMID 14734786].
- Found in complexes with one another: CXCR2, EDN3 [PMID 14734786].
- Found in complexes with one another: CXCR2, EGF [PMID 14734786].
- Found in complexes with one another: CXCR2, EPO [PMID 14734786, 15561601].
- Found in complexes with one another: CXCR2, EREG [PMID 14734786].
- Found in complexes with one another: CXCR2, FASLG [PMID 14734786, 15561601].
- Found in complexes with one another: CXCR2, FGF1 [PMID 14734786].
- Found in complexes with one another: CXCR2, FGF10 [PMID 14734786].
- Found in complexes with one another: CXCR2, FGF11 [PMID 14734786].
- Found in complexes with one another: CXCR2, FGF13 [PMID 14734786].
- Found in complexes with one another: CXCR2, FGF14 [PMID 14734786].
- Found in complexes with one another: CXCR2, FGF16 [PMID 14734786].
- Found in complexes with one another: CXCR2, FGF17 [PMID 14734786].
- Found in complexes with one another: CXCR2, FGF18 [PMID 14734786].
- Found in complexes with one another: CXCR2, FGF19 [PMID 14734786].
- Found in complexes with one another: CXCR2, FGF2 [PMID 14734786].
- Found in complexes with one another: CXCR2, FGF20 [PMID 14734786].
- Found in complexes with one another: CXCR2, FGF21 [PMID 14734786].
- Found in complexes with one another: CXCR2, FGF22 [PMID 14734786].
- Found in complexes with one another: CXCR2, FGF23 [PMID 14734786].
- Found in complexes with one another: CXCR2, FGF3 [PMID 14734786].
- Found in complexes with one another: CXCR2, FGF4 [PMID 14734786].
- Found in complexes with one another: CXCR2, FGF5 [PMID 14734786].
- Found in complexes with one another: CXCR2, FGF6 [PMID 14734786].
- Found in complexes with one another: CXCR2, FGF7 [PMID 14734786].
- Found in complexes with one another: CXCR2, FGF8 [PMID 14734786].
- Found in complexes with one another: CXCR2, FGF9 [PMID 14734786].
- Found in complexes with one another: CXCR2, FSHB [PMID 14734786].
- Found in complexes with one another: CXCR2, GAL [PMID 14734786].
- Found in complexes with one another: CXCR2, GAST [PMID 14734786].
- Found in complexes with one another: CXCR2, GCG [PMID 14734786].
- Found in complexes with one another: CXCR2, GDF10 [PMID 14734786].
- Found in complexes with one another: CXCR2, GDF11 [PMID 14734786].
- Found in complexes with one another: CXCR2, GDF2 [PMID 14734786].
- Found in complexes with one another: CXCR2, GDF3 [PMID 14734786].
- Found in complexes with one another: CXCR2, GDF5 [PMID 14734786].
- Found in complexes with one another: CXCR2, GDF6 [PMID 14734786].
- Found in complexes with one another: CXCR2, GDF7 [PMID 14734786].
- Found in complexes with one another: CXCR2, GDF9 [PMID 14734786].
- Found in complexes with one another: CXCR2, GDNF [PMID 14734786].
- Found in complexes with one another: CXCR2, GH1 [PMID 14734786].
- Found in complexes with one another: CXCR2, GHRH [PMID 14734786].
- Found in complexes with one another: CXCR2, GIP [PMID 14734786].
- Found in complexes with one another: CXCR2, GNRH1 [PMID 14734786].
- Found in complexes with one another: CXCR2, GRP [PMID 14734786].
- Found in complexes with one another: CXCR2, HBEGF [PMID 14734786].
- Found in complexes with one another: CXCR2, HGF [PMID 14734786].
- Found in complexes with one another: CXCR2, IFNA1 [PMID 14734786, 15561601].
- Found in complexes with one another: CXCR2, IFNA10 [PMID 14734786, 15561601].
- Found in complexes with one another: CXCR2, IFNA13 [PMID 14734786, 15561601].
- Found in complexes with one another: CXCR2, IFNA14 [PMID 14734786, 15561601].
- Found in complexes with one another: CXCR2, IFNA16 [PMID 14734786, 15561601].
- Found in complexes with one another: CXCR2, IFNA17 [PMID 14734786, 15561601].
- Found in complexes with one another: CXCR2, IFNA2 [PMID 14734786, 15561601].
- Found in complexes with one another: CXCR2, IFNA21 [PMID 14734786, 15561601].
- Found in complexes with one another: CXCR2, IFNA4 [PMID 14734786, 15561601].
- Found in complexes with one another: CXCR2, IFNA5 [PMID 14734786, 15561601].
- Found in complexes with one another: CXCR2, IFNA6 [PMID 14734786, 15561601].
- Found in complexes with one another: CXCR2, IFNA7 [PMID 14734786, 15561601].
- Found in complexes with one another: CXCR2, IFNA8 [PMID 14734786, 15561601].
- Found in complexes with one another: CXCR2, IFNB1 [PMID 14734786, 15561601].
- Found in complexes with one another: CXCR2, IFNG [PMID 14734786, 15561601].
- Found in complexes with one another: CXCR2, IFNW1 [PMID 14734786, 15561601].
- Found in complexes with one another: CXCR2, IGF1 [PMID 14734786].
- Found in complexes with one another: CXCR2, IGF2 [PMID 14734786].
- Found in complexes with one another: CXCR2, IHH [PMID 14734786].
- Found in complexes with one another: CXCR2, IL10 [PMID 14734786, 15561601].
- Found in complexes with one another: CXCR2, IL11 [PMID 14734786, 15561601].
- Found in complexes with one another: CXCR2, IL12A [PMID 14734786, 15561601].
- Found in complexes with one another: CXCR2, IL12B [PMID 14734786, 15561601].
- Found in complexes with one another: CXCR2, IL13 [PMID 14734786, 15561601].
- Found in complexes with one another: CXCR2, IL15 [PMID 14734786, 15561601].
- Found in complexes with one another: CXCR2, IL16 [PMID 14734786, 15561601].
- Found in complexes with one another: CXCR2, IL17A [PMID 14734786, 15561601].
- Found in complexes with one another: CXCR2, IL18 [PMID 14734786, 15561601].
- Found in complexes with one another: CXCR2, IL1A [PMID 14734786, 15561601].
- Found in complexes with one another: CXCR2, IL1B [PMID 14734786, 15561601].
- Found in complexes with one another: CXCR2, IL3 [PMID 14734786, 15561601].
- Found in complexes with one another: CXCR2, IL4 [PMID 14734786, 15561601].
- Found in complexes with one another: CXCR2, IL5 [PMID 14734786, 15561601].
- Found in complexes with one another: CXCR2, IL6 [PMID 14734786, 15561601].
- Found in complexes with one another: CXCR2, IL7 [PMID 14734786, 15561601].
- Found in complexes with one another: CXCR2, IL9 [PMID 14734786, 15561601].
- Found in complexes with one another: CXCR2, INHA [PMID 14734786].
- Found in complexes with one another: CXCR2, INHBA [PMID 14734786].
- Found in complexes with one another: CXCR2, INHBB [PMID 14734786].
- Found in complexes with one another: CXCR2, INHBC [PMID 14734786].
- Found in complexes with one another: CXCR2, INHBE [PMID 14734786].
- Found in complexes with one another: CXCR2, INS [PMID 14734786].
- Found in complexes with one another: CXCR2, JAG1 [PMID 14734786].
- Found in complexes with one another: CXCR2, JAG2 [PMID 14734786].
- Found in complexes with one another: CXCR2, KITLG [PMID 14734786, 15561601].
- Found in complexes with one another: CXCR2, KNG1 [PMID 14734786].
- Found in complexes with one another: CXCR2, LEP [PMID 14734786].
- Found in complexes with one another: CXCR2, LHB [PMID 14734786].
- Found in complexes with one another: CXCR2, LIF [PMID 14734786, 15561601].
- Found in complexes with one another: CXCR2, LTA [PMID 14734786, 15561601].
- Found in complexes with one another: CXCR2, MLN [PMID 14734786].
- Found in complexes with one another: CXCR2, MSTN [PMID 14734786].
- Found in complexes with one another: CXCR2, NDP [PMID 14734786].
- Found in complexes with one another: CXCR2, NGF [PMID 14734786].
- Found in complexes with one another: CXCR2, NODAL [PMID 14734786].
- Found in complexes with one another: CXCR2, NPPA [PMID 14734786].
- Found in complexes with one another: CXCR2, NPY [PMID 14734786].
- Found in complexes with one another: CXCR2, NRG1 [PMID 14734786].
- Found in complexes with one another: CXCR2, NRG2 [PMID 14734786].
- Found in complexes with one another: CXCR2, NRG3 [PMID 14734786].
- Found in complexes with one another: CXCR2, NRG4 [PMID 14734786].
- Found in complexes with one another: CXCR2, NTF3 [PMID 14734786].
- Found in complexes with one another: CXCR2, NTF4 [PMID 14734786].
- Found in complexes with one another: CXCR2, OXT [PMID 14734786].
- Found in complexes with one another: CXCR2, PDGFA [PMID 14734786].
- Found in complexes with one another: CXCR2, PDGFB [PMID 14734786].
- Found in complexes with one another: CXCR2, POMC [PMID 14734786].
- Found in complexes with one another: CXCR2, PPY [PMID 14734786].
- Found in complexes with one another: CXCR2, PRL [PMID 14734786].
- Found in complexes with one another: CXCR2, PRLH [PMID 14734786].
- Found in complexes with one another: CXCR2, PYY [PMID 14734786].
- Found in complexes with one another: CXCR2, SCT [PMID 14734786].
- Found in complexes with one another: CXCR2, SHH [PMID 14734786].
- Found in complexes with one another: CXCR2, SST [PMID 14734786].
- Found in complexes with one another: CXCR2, TAC1 [PMID 14734786].
- Found in complexes with one another: CXCR2, TAC3 [PMID 14734786].
- Found in complexes with one another: CXCR2, TGFA [PMID 14734786].
- Found in complexes with one another: CXCR2, TGFB1 [PMID 14734786].
- Found in complexes with one another: CXCR2, TGFB2 [PMID 14734786].
- Found in complexes with one another: CXCR2, TGFB3 [PMID 14734786].
- Found in complexes with one another: CXCR2, THPO [PMID 14734786, 15561601].
- Found in complexes with one another: CXCR2, TNF [PMID 14734786, 15561601].
- Found in complexes with one another: CXCR2, TNFSF10 [PMID 14734786, 15561601].
- Found in complexes with one another: CXCR2, TRH [PMID 14734786].
- Found in complexes with one another: CXCR2, TSHB [PMID 14734786].
- Found in complexes with one another: CXCR2, TXLNA [PMID 14734786, 15561601].
- Found in complexes with one another: CXCR2, VEGFA [PMID 14734786].
- Found in complexes with one another: CXCR2, VEGFB [PMID 14734786].
- Found in complexes with one another: CXCR2, VEGFC [PMID 14734786].
- Found in complexes with one another: CXCR2, VEGFD [PMID 14734786].
- Found in complexes with one another: CXCR2, VIP [PMID 14734786].
- Found in complexes with one another: CXCR2, WNT1 [PMID 14734786].
- Found in complexes with one another: CXCR2, WNT10A [PMID 14734786].
- Found in complexes with one another: CXCR2, WNT10B [PMID 14734786].
- Found in complexes with one another: CXCR2, WNT11 [PMID 14734786].
- Found in complexes with one another: CXCR2, WNT16 [PMID 14734786].
- Found in complexes with one another: CXCR2, WNT2 [PMID 14734786].
- Found in complexes with one another: CXCR2, WNT2B [PMID 14734786].
- Found in complexes with one another: CXCR2, WNT3 [PMID 14734786].
- Found in complexes with one another: CXCR2, WNT3A [PMID 14734786].
- Found in complexes with one another: CXCR2, WNT4 [PMID 14734786].
- Found in complexes with one another: CXCR2, WNT5A [PMID 14734786].
- Found in complexes with one another: CXCR2, WNT5B [PMID 14734786].
- Found in complexes with one another: CXCR2, WNT6 [PMID 14734786].